# agrA

Organism: Escherichia coli K-12 MG1655
Source: RegulonDB 14.5
Location: 3648063-3648144, forward strand
Promoter sequences: the transcription start is the capital letter

Genes in order:
1. agrA (b4712): small RNA AgrA

Transcription units:
- agrA, from promoter agrAp, start 0 from agrA, sequence gcaggttataaaaccagcacgtccttgcaatagtttcagtatggtattagcattgatgcgTtagatgatggctatctcact; ends at a mapped terminator. Strong evidence, PMID 23408903.
